Organism: Loktanella atrilutea

Sub-pathway: trans-cinnamate from L-phenylalanine
Step 1 of 1: Aromatic ammonia-lyase, gene pal, UniProt A0A1M4XLJ3, EC 4.3.1.-
  L-phenylalanine = (E)-cinnamate + NH4(+) [RHEA:21384] PMID:38415939
  L-tyrosine = (E)-4-coumarate + NH4(+) [RHEA:24906] PMID:38415939
  3,4-dimethoxy-L-phenylalanine = 3,4-dimethoxy-(E)-cinnamate + NH4(+) [RHEA:79235] PMID:36662259, PMID:38415939
  Evidence for the pathway: by similarity

Pathway: trans-cinnamate biosynthesis (phenylpropanoid metabolism) in Loktanella atrilutea.
